Rivastigmine
Equus caballus, Comparative Toxicogenomics Database, MeSH D000068836

Rivastigmine results in decreased activity of protein:
- BCHE (PMID 30088833)
